Kinetic measurements of one enzymatic reaction
Sulfolobus solfataricus: beta-galactosidase (EC 3.2.1.23), lacS (P22498). Source: Thermostable beta-galactosidase from the archaebacterium Sulfolobus solfataricus. Purification and properties (PMID 2105216).
  - forward direction; rate law Michaelis-Menten; pH 6.5, 30 °C; kcat/Km(Methyl beta-D-galactoside) 175 M^-1 s^-1, concentration(unknown compound) 0.005 mg/ml, kcat 4.033 s^-1, Km(Methyl beta-D-galactoside) 0.023 M
Trichoderma reesei: beta-galactosidase (EC 3.2.1.23), bga1 (Q70SY0). Source: Characterization of the bga1-encoded glycoside hydrolase family 35 beta-galactosidase of Hypocrea jecorina with galacto-beta-D-galactanase activity (PMID 17381511).
  - forward direction; rate law Michaelis-Menten; recombinant; pH 5, 30 °C; concentration(unknown compound) 0.001 mg/ml, kcat 0.09 ± 0.003 s^-1, Km(Methyl beta-D-galactoside) 0.00285 ± 0.00039 M, Vmax 7.1e-07 ± 3e-08 mol s^-1 g^-1, kcat/Km(Methyl beta-D-galactoside) 0.15 ± 0.02 l g^-1 s^-1

Reaction: H2O + Methyl beta-D-galactoside <-> Methanol + beta-D-Galactose (SABIO-RK)